Alpha-methylacyl-CoA racemase (AMACR, UniProt Q9UHK6)

Organism: Homo sapiens
EC: 5.1.99.4

Reactions catalysed:
3a,7a-Dihydroxy-5b-cholestanoyl-CoA => 3a,7a-Dihydroxy-5b-cholestanoyl-CoA
3a,7a,12a-Trihydroxy-5b-24-oxocholestanoyl-CoA => 3a,7a,12a-Trihydroxy-5b-24-oxocholestanoyl-CoA

Function:
Racemization of 2-methyl-branched fatty acid CoA esters. Responsible for the conversion of pristanoyl-CoA and C27-bile acyl-CoAs to their (S)-stereoisomers.